SP1 (Homo sapiens): relations recorded in Comparative Toxicogenomics Database
This database curates links between chemicals and genes. Its gene-to-gene pairs are inferred by rule, often only because both genes are linked to the same chemical, so the cited papers may not show a direct effect.

SP1 changes the state of AHR [PMID 18556457, 23135549, 25596134, 29502740]; AKT1 [PMID 18556457]; ANG [PMID 18556457, 26138014]; AR [PMID 11751618, 18556457]; BID [PMID 16421179, 18556457, 21252392, 21697648, 23485651]; CASP1 [PMID 18556457, 26809137, 30796460, 35650140]; CASP3 [PMID 16264267, 16478757, 16597613, 16785314, 16809017, 18556457 and 17 more]; CASP9 [PMID 18556457, 23405080, 24419708, 35525383]; CCL17 [PMID 18556457, 26138014]; CCL2 [PMID 18556457, 36416909]; CCL3 [PMID 18556457, 36416909]; CCL5 [PMID 18556457, 26138014]; CCL8 [PMID 18556457, 26138014]; CCND1 [PMID 18556457, 20219890]; CDC20 [PMID 18556457, 20054826]; CDC27 [PMID 18556457, 20054826]; CDH1 [PMID 18556457, 18791180]; CSF2 [PMID 18556457, 30572105]; CTSL [PMID 18556457, 25639782]; CXCL12 [PMID 18556457, 26138014]; CXCL8 [PMID 17391980, 18556457, 20399800, 21842098, 28288823, 30572105 and 1 more]; CYP1A1 [PMID 18556457, 23135549, 25596134, 29502740]; ERG [PMID 18556457, 29571895]; ERN1 [PMID 18556457, 33813002]; ESR1 [PMID 18556457, 20219890].
SP1 changes the state of HSF1 [PMID 11341981, 18556457]; IFNG [PMID 18556457, 30572105]; IGFBP4 [PMID 18556457, 26138014]; IL12B [PMID 18556457, 36416909]; IL18 [PMID 18556457, 30796460]; IL1B [PMID 18556457, 26138014, 26809137, 30796460, 35650140]; IL6 [PMID 7536360, 18556457, 20399800, 20934533, 21842098, 28288823 and 3 more]; INS [PMID 18556457, 35457000]; JUN [PMID 18556457, 20219890]; KITLG [PMID 18556457, 26138014]; LCN2 [PMID 18556457, 27888128]; LMNA [PMID 18556457, 28229933]; LMNB1 [PMID 18556457, 28229933]; LMNB2 [PMID 18556457, 28229933]; MAD2L1 [PMID 18556457, 20054826]; MMP1 [PMID 18556457, 30572105]; MMP12 [PMID 18556457, 30572105]; MMP2 [PMID 18556457, 23811327, 27510461, 28527916, 30572105]; MMP3 [PMID 18556457, 30572105]; MMP7 [PMID 18556457, 30572105]; MMP9 [PMID 18556457, 27510461, 28527916]; MTF1 [PMID 18556457, 24962574, 35027733]; MYC [PMID 18556457, 20219890]; NAT1 [PMID 18556457, 20810355]; NAT2 [PMID 18556457, 20810355].
SP1 changes the state of NCOA2 [PMID 18556457, 21229763]; NFE2L2 [PMID 15521073, 18556457]; NOTCH1 [PMID 18556457, 25118938]; NOTCH4 [PMID 18556457, 25118938]; PARP1 [PMID 16785314, 18556457, 18703135, 18850067, 21420465, 21544200 and 5 more]; PPBP [PMID 18556457, 26138014]; PPP2CA [PMID 18556457, 24962574]; PTK2 [PMID 16264267, 16339863, 16478757, 16597613, 16728380, 16809017 and 27 more]; RHOA [PMID 18556457, 26220685]; SIRT1 [PMID 18556457, 30796460]; SLC30A2 [PMID 18556457, 35027733]; SOD1 [PMID 16440303, 18556457]; STAT3 [PMID 18556457, 33813002]; TGFB1 [PMID 18556457, 26138014]; TNF [PMID 7536360, 18556457, 21842098, 30572105, 30796460, 35650140]; TP53 [PMID 10531375, 18556457, 25446071, 25596134]; TP63 [PMID 18556457, 25446071]; TP73 [PMID 18556457, 25446071]; TXNRD1 [PMID 15521073, 18556457]; VDR [PMID 18556457, 21229763]; VWF [PMID 18556457, 29571895]; XBP1 [PMID 18556457, 30796460].
SP1 controls expression of ABCB1 [PMID 12067980]; AGER [PMID 15878629]; AHR; AR [PMID 17409431]; BBC3 [PMID 11463392, 14634023, 15790310, 16286009, 17189186, 17189187 and 5 more]; CAV1 [PMID 10684646]; CCL2 [PMID 35397443]; CDKN1A [PMID 9191053, 9618481, 10030670, 10878024, 11126357, 15345676]; CFLAR [PMID 27729209]; COL1A2 [PMID 11007770, 11114293, 11555647, 12446674, 12917425, 14603527 and 4 more]; CTH; CTNNB1 [PMID 29663660]; CYP1B1 [PMID 12801909]; DDIT4 [PMID 17307335]; E2F1 [PMID 7958836, 7958837, 9192872, 9689056, 9724731, 10766737 and 3 more]; GDF1 [PMID 33360347]; GDF15 [PMID 18801729]; HK2; HMOX1 [PMID 26385185]; HSD11B2 [PMID 35384129]; ITGAV [PMID 31932644]; KLK3; KMT2A [PMID 19438726]; MCL1 [PMID 27729209, 34963561, 35561756]; MGMT [PMID 29164620].
SP1 controls expression of OGG1 [PMID 15760895]; PMAIP1 [PMID 35561756]; SHC1 [PMID 33360347]; SIRT1 [PMID 33360347]; SLC25A1 [PMID 18706393]; SLC31A1 [PMID 22172574, 24132751]; SOD2 [PMID 18852136, 22009531]; TERT [PMID 10637317, 12151407]; TGFB1; TINF2; TNFRSF10B [PMID 18980244]; TNFSF10 [PMID 21603612]; TUBA1B; ZBTB7A.
SP1 has its expression controlled by AKT1 [PMID 34963561]; BTRC [PMID 28867437, 34963561, 35561756]; FOXP3 [PMID 28867437]; MAP2K1 [PMID 34963561]; MIR183 [PMID 28867437]; MIR21 [PMID 25395240]; MIR27A; NEAT1 [PMID 34508910]; SHC1 [PMID 33360347]; SIRT1 [PMID 33360347]; SLC39A8; TERT [PMID 30851366]; TUBA1B.
SP1 has its state changed by ABCB1 [PMID 15112361, 15661808, 15861398, 17124180, 18377872, 18419748 and 3 more]; ABCC1 [PMID 12018890, 15761015, 23052202]; ABCC2 [PMID 19015155, 34252480]; ABCG2 [PMID 15760895, 17124180, 19232821, 19351845, 20073493, 22293659 and 2 more]; ADIPOQ [PMID 16675542, 17088408, 19081562, 23733894]; AKR1B1 [PMID 17124180, 19351845, 22293659, 37257577]; AKR1C3 [PMID 16675542, 17088408, 19010312, 19105596, 20036328, 21910479 and 1 more]; AKR7A2 [PMID 19105596, 21910479]; AKT1 [PMID 22718198, 26385185]; ALB [PMID 11961005, 19105596]; ALDH1A1 [PMID 16740727, 16757381, 17307735, 27793605]; ALDH1A2 [PMID 10862743, 12547725, 16166285, 16368932, 16740727, 16757381 and 6 more]; ALDH1A3 [PMID 16207763, 16740727, 16757381, 16836633, 17307735, 17473173 and 3 more]; ALOX5 [PMID 10698703, 19105596]; AOC3 [PMID 16081681, 19105596]; APP [PMID 12192006, 19105596, 24276282]; AQP9 [PMID 15336539, 15761015, 16968895, 19100828, 23563754, 25953102]; ATP7A [PMID 19105596, 29058724]; BMP15 [PMID 16675542, 17088408, 22366471, 23733894]; BMP2 [PMID 16675542, 17088408, 23313114, 23733894]; CA1 [PMID 20073493, 23720494]; CAT [PMID 7491977, 9825118, 11297530, 11641398, 18930813, 19105596 and 7 more]; CES1 [PMID 17986852, 18033804, 18499340, 18706393, 21246532]; CGA [PMID 16675542, 17088408, 19501113, 20378682, 22451503, 23733894]; CGB3 [PMID 8263139, 16675542, 17088408, 18191855, 19368227, 20130263 and 4 more].
SP1 has its state changed by CGB5 [PMID 8263139, 16675542, 17088408, 18191855, 19368227, 20130263 and 4 more]; CGB8 [PMID 8263139, 16675542, 17088408, 18191855, 19368227, 20130263 and 4 more]; COMT [PMID 15288375, 16675542, 17088408, 23733894]; CSF2 [PMID 19105596, 37871686]; CSF3 [PMID 15761015, 22940758]; CYP19A1 [PMID 9435150, 16024248, 16030167, 16054388, 16569475, 16675542 and 6 more]; CYP1A1 [PMID 16675542, 17088408, 19105596, 23733894, 25061110, 31374317]; CYP1A2 [PMID 12814970, 17088408, 19105596, 25061110]; CYP1B1 [PMID 9168260, 15479032, 17088408, 22009531]; CYP26A1 [PMID 16740727, 16757381, 17307735, 18059332]; CYP26B1 [PMID 16740727, 16757381, 17307735, 29379198]; CYP2A6 [PMID 11376561, 15489892, 18212800, 24089524]; CYP2C19 [PMID 9714305, 16675542, 17088408, 23733894]; CYP2C9 [PMID 19105596, 25061110]; CYP2D6 [PMID 19105596, 25061110]; CYP2E1 [PMID 19105596, 25061110]; CYP3A4 [PMID 19105596, 25061110]; CYP4A11 [PMID 19105596, 25061110]; DCXR [PMID 19105596, 28595002]; DDC [PMID 11445284, 15983038]; DHFR [PMID 16728583, 21310277]; EGF [PMID 1502195, 20073493]; ESR1 [PMID 15760895, 16061840, 16675542, 17088408, 20073493, 23733894 and 2 more]; ESRRA [PMID 16675542, 17088408, 20351196, 23733894]; FGF8 [PMID 16675542, 17088408, 23733894].
SP1 has its state changed by FGF9 [PMID 16675542, 17088408, 22798350, 23733894]; FOLR1 [PMID 16728583, 19732866]; FSHB [PMID 8263139, 16675542, 17028438, 17088408, 18535249, 19081562 and 14 more]; GCLC [PMID 15760895, 20073493, 24015267]; GDF9 [PMID 16675542, 17088408, 22366471, 23733894]; GPX1 [PMID 8824885, 19105596]; HCAR2 [PMID 16386710, 16740727, 16757381, 17307735]; HCAR3 [PMID 16386710, 16740727, 16757381, 17307735]; HMOX1 [PMID 16740727, 16757381, 17307735, 21660147]; HSD17B1 [PMID 16054388, 16675542, 17088408, 18855374, 23733894]; HSD17B12 [PMID 16166196, 16675542, 17088408, 17280614, 17641292, 23733894]; HSD17B2 [PMID 16054388, 16675542, 17088408, 23733894]; HSD17B4 [PMID 16054388, 16675542, 17088408, 23733894]; HSD17B7 [PMID 16054388, 16675542, 17088408, 23733894]; HSPA1B [PMID 16513158, 20073493]; HTN3 [PMID 18975018, 19105596]; IAPP [PMID 19105596, 23793354]; IFNA1 [PMID 15489892, 16005709, 16568373, 20073493]; IFNA13 [PMID 15489892, 16005709, 16568373, 20073493]; IFNG [PMID 15489892, 16568373, 19105596, 19306086, 20073493, 24518246]; IGF1 [PMID 16675542, 17088408, 17656051, 19081562, 19105596, 21239528 and 6 more]; IGF2 [PMID 16675542, 17088408, 23733894, 24055520]; IL13 [PMID 19105596, 24518246]; IL1A [PMID 1502195, 9278552, 20073493]; IL1B [PMID 1502195, 10802230, 19105596, 20073493].
SP1 has its state changed by IL6 [PMID 16513158, 20073493, 20471814, 21333594]; INS [PMID 19105596, 22031853]; LEP [PMID 10965932, 20073493]; LHB [PMID 8263139, 16675542, 17088408, 19394185, 23433069, 23733894]; MCOLN1 [PMID 20073493, 20864526]; MIR182 [PMID 20073493, 22045813]; MIR183 [PMID 20073493, 22045813]; MIR96 [PMID 20073493, 22045813]; MT1A [PMID 15760895, 20073493, 22995156, 24015267]; MT2A [PMID 15760895, 20073493, 20303360, 21328412, 24015267]; MTHFR [PMID 16621645, 16690736, 16728583, 17115185, 21869730]; NAMPT [PMID 16675542, 17088408, 23315983, 23733894]; NBDY [PMID 20073493, 23720494]; NGB [PMID 19154338, 20073493]; NGF [PMID 24244623]; NQO1 [PMID 9343371, 15044633, 19105596]; OGA; PDGFB; PGR [PMID 16807381, 21795739]; POR [PMID 19105596, 20561902, 21215309, 25061110, 27558805, 29058724]; PPARG [PMID 16740727, 16757381, 17307735]; PPCDC [PMID 20073493, 23720494]; PRDX1 [PMID 19105596]; PRKCD [PMID 19105596, 25523949]; PRKDC [PMID 17441964].
SP1 has its state changed by PRL [PMID 2943108, 12650681, 16675542, 17088408, 23733894]; PRNP [PMID 17112476, 19105596]; PSEN1 [PMID 20073493, 21239495]; PTGDS [PMID 16386710, 16740727, 16757381, 17307735]; PTGS1 [PMID 16386710, 16740727, 16757381, 17307735]; RDH10 [PMID 16740727, 16757381, 16982809, 17307735]; SDR16C5 [PMID 16740727, 16757381, 17307735, 27793605]; SELENBP1 [PMID 16675542, 29255262]; SIRT6 [PMID 19105596, 36356655]; SLC11A2 [PMID 12388109, 15760895, 19306086, 20073493, 22562489, 24015267 and 1 more]; SLC19A1 [PMID 16728583, 16750224, 16900951, 17325736]; SLC22A1 [PMID 15661808, 18377872, 18419748, 20148354, 24947867]; SLC22A2 [PMID 19015155, 34252480]; SLC22A4 [PMID 17124180, 19015155, 19351845, 22293659, 34252480, 37453608]; SLC22A5 [PMID 17124180, 19015155, 19351845, 22293659, 34252480, 37453608]; SLC22A6 [PMID 17088408, 21244849]; SLC22A8 [PMID 17088408, 21244849]; SLC28A1 [PMID 18945643, 19139132]; SLC29A4 [PMID 17124180, 19351845, 22293659, 37453608]; SLC2A1 [PMID 15761015, 17064664]; SLC30A1 [PMID 18615482, 20073493]; SLC30A2 [PMID 17065149, 17126599, 17349999, 19494234, 19496757, 20073493]; SLC30A3 [PMID 17349999, 20073493]; SLC30A5 [PMID 17234632, 20073493]; SLC30A8 [PMID 16984975, 20073493].
SP1 has its state changed by SLC31A1 [PMID 15634647, 16847145, 19015155]; SLC39A1 [PMID 11301334, 12888280, 14525987, 15322118, 17126599, 20073493 and 1 more]; SLC39A14 [PMID 15760895, 20073493, 24015267, 28904291]; SLC39A4 [PMID 12801924, 14709598, 15322118, 17126599, 17202136, 20073493]; SLC39A6 [PMID 12839489, 17126599, 18272141, 20073493]; SLC39A8 [PMID 15760895, 18390834, 20073493, 22345571, 24015267, 26102734 and 1 more]; SLC45A4 [PMID 19105596, 29058724]; SLC47A1 [PMID 15760895, 19015155, 19172157, 20073493, 24015267, 27871888]; SLC47A2 [PMID 15760895, 20073493, 24015267, 27871888]; SLC9A1 [PMID 17124180, 19351845, 22293659]; SLCO1A2 [PMID 15661808, 18377872, 18419748, 20148354, 24947867]; SLCO1B1 [PMID 15661808, 18377872, 18419748, 20148354, 24947867]; SLCO1B3 [PMID 15661808, 18377872, 18419748, 20148354, 24947867]; SLCO2A1 [PMID 15661808, 18377872, 18419748, 20148354, 24947867]; SLCO2B1 [PMID 15661808, 18377872, 18419748, 20148354, 24947867]; SLCO5A1 [PMID 15661808, 18377872, 18419748, 20148354, 24947867]; SNCA [PMID 19105596]; SOD1 [PMID 8824885, 19105596]; SOD2 [PMID 10464329, 11050244, 11297530, 12538496, 16162655, 16910777 and 6 more]; SULT1E1 [PMID 16675542, 17088408, 23733894]; TGFB1 [PMID 16675542, 17088408, 18635743, 23733894]; TNF [PMID 7532385, 7534305, 9374527, 10802230, 12723939, 15760895 and 12 more]; TNFSF10 [PMID 11750847, 15489892]; TRPM7 [PMID 15760895, 20073493, 24015267, 30770447, 32080757]; TRPV5 [PMID 15760895, 20073493, 23968883, 24015267].
SP1 has its state changed by TRPV6 [PMID 15760895, 20073493, 21146870, 23968883, 24015267]; VEGFA [PMID 19105596, 31162603].
SP1 is affected by (+)-catechin [PMID 28768059]; (-)-demecolcine [PMID 23649840]; (20S)-ginsenoside Rg3 [PMID 26427350]; 17alpha-ethynylestradiol [PMID 15878629]; 17beta-estradiol [PMID 16675542, 17088408, 23733894, 29783106]; 2,3,7,8-tetrachlorodibenzodioxine [PMID 16675542, 20971882]; 2-tert-butylhydroquinone [PMID 36206955]; 5-aza-2'-deoxycytidine [PMID 15251184, 17986852, 18033804, 18706393, 19027835, 21246532 and 1 more]; 5-azacytidine [PMID 18945643, 20823114]; 5-fluorouracil [PMID 15489892]; 7,12-dimethyltetraphene [PMID 22009531, 29663660, 36863560]; AH23848 [PMID 19407222]; Arsenic Trioxide [PMID 11714746, 15761015, 17617380, 20435036, 25395240, 25436934 and 3 more]; Benzo[ghi]perylene [PMID 35182551]; CD437 [PMID 9343396, 15059897]; Calcimycin [PMID 24244623]; Copper [PMID 12633744, 18483225, 22172574, 24132751]; D-penicillamine [PMID 22914438]; FR900359 [PMID 37730182]; FREE Fe [PMID 12633744]; Glucose; Glyphosate [PMID 31295307]; Iron [PMID 12633744]; L-ascorbic acid [PMID 21919647]; LY294002 [PMID 17307335, 26385185].
SP1 is affected by N-acetyl-L-cysteine [PMID 16928829, 18556457, 30851366, 33360347]; N-benzyloxycarbonyl-L-leucyl-L-leucyl-L-leucinal [PMID 17409431, 34963561]; N-ethylmaleimide [PMID 9343396]; N-methyl-4-phenylpyridinium [PMID 34508910]; NADP [PMID 17961220]; Nicotine [PMID 24089524]; PhIP [PMID 22307971]; Resveratrol [PMID 16614140, 17049495, 18420994, 23146690, 23437203, 23530649 and 1 more]; Rosiglitazone [PMID 15908479]; S-Adenosyl-L-methionine [PMID 15983038]; S-butyl-DL-homocysteine (S,R)-sulfoximine [PMID 11261509]; S-nitrosoglutathione [PMID 14766015]; SB 203580 [PMID 17108117]; SB-202190 [PMID 18419748, 28867437, 35561756]; Selenium [PMID 35384129]; Silver [PMID 26551752]; T-2 toxin [PMID 31470059]; U0126 [PMID 17088408]; Vincristine [PMID 23649840]; Zinc deficiency [PMID 18356318]; all-trans-retinoic acid [PMID 16740727, 16757381, 17097063, 17307735, 23724009, 26892147 and 1 more]; anthra[1,9-cd]pyrazol-6(2H)-one [PMID 26385185]; aristolochic acid A [PMID 33212167]; artesunate [PMID 19513562]; asbestos [PMID 15636197].
SP1 is affected by bathocuproine disulfonic acid [PMID 18483225]; benzene [PMID 21382456]; benzo[a]pyrene [PMID 20624995]; bisphenol A [PMID 25181051, 29783106, 30206973, 33296240, 37581432]; butan-1-ol [PMID 29432896]; cadmium atom [PMID 15760895, 18556457, 20073493, 24015267, 35384129]; caffeine [PMID 35688186]; camptothecin [PMID 11261509, 30851366, 30885713]; capsaicin [PMID 22200406]; chloroquine [PMID 35561756]; chlorpyrifos [PMID 24979751]; cisplatin [PMID 22914438, 24132751]; clofarabine [PMID 23146690]; cobalt dichloride [PMID 17307335]; copper(II) oxide [PMID 22077320]; copper(II) sulfate [PMID 19549813, 22172574, 22914438, 24132751, 26241054]; cordycepin [PMID 19051361, 33948356]; coumarin [PMID 35688186]; crocidolite asbestos [PMID 17331233]; curcumin [PMID 18347134, 18593936]; cyclosporin A [PMID 24244623]; daunorubicin [PMID 34963561]; deoxynivalenol [PMID 19438726, 33890134]; diazinon [PMID 22964155]; dibutyl phthalate [PMID 35397443].
SP1 is affected by dimethyl sulfoxide [PMID 16675542]; dioxygen [PMID 17307335, 36414118]; disodium selenite [PMID 16928829]; doxorubicin [PMID 17108358, 17124180, 19351845, 22293659, 29803840]; enzyme inhibitor [PMID 23301498]; epoxomicin [PMID 17409431]; esculetin [PMID 31313495]; ethanol [PMID 24899502]; etoposide [PMID 17441964]; folic acid [PMID 16728583, 33360347]; fulvestrant [PMID 20211987]; genistein [PMID 17088408, 24685904]; glutathione [PMID 18556457, 20435036]; glycitein [PMID 17088408]; homocysteic acid [PMID 11261509]; hydrogen peroxide [PMID 17961220, 19105596, 20435036, 33360347]; hydroquinone [PMID 35561756]; indole-3-methanol [PMID 16082211, 20570586]; irinotecan [PMID 17441964, 18927307]; lead diacetate [PMID 23867794, 24462621]; lead(0) [PMID 22272629]; lipopolysaccharide [PMID 21911040, 22020323]; metformin [PMID 25110054, 26317792]; methylmercury chloride [PMID 28001369]; methylparaben [PMID 31745603].
SP1 is affected by mibolerone [PMID 15661808, 20148354]; microcystin-LR [PMID 36206955]; mithramycin [PMID 15690306, 15946989, 16291751, 17307335, 21603612, 24244623]; nickel atom [PMID 19403854]; nickel dichloride [PMID 30055191]; olomoucine [PMID 14653808]; oxaliplatin [PMID 19015155]; ozone [PMID 35430440]; palbociclib [PMID 21880723]; phorbol 13-acetate 12-myristate [PMID 10669635, 15978937, 24244623]; platycodin D [PMID 18093727]; promegestone [PMID 16807381]; protein kinase inhibitor [PMID 26385185]; quercetin [PMID 15661808, 18377872, 18419748, 18980244, 20148354, 23530649 and 1 more]; quercetin 3-O-beta-D-galactopyranoside [PMID 24173369]; quinacrine [PMID 28867437]; seliciclib [PMID 14653808]; silicon dioxide [PMID 25351596]; silver(1+) nitrate [PMID 24132751]; simvastatin [PMID 16575855]; sodium arsenite [PMID 23562784, 31170415, 33360347]; sodium dichromate [PMID 10411148]; tamoxifen [PMID 20211987, 20215421]; temozolomide [PMID 29164620]; terameprocol [PMID 16544145].
SP1 is affected by tetrathiomolybdate(2-) [PMID 22172574, 22914438]; thalidomide [PMID 10533722]; tolfenamic acid [PMID 24462621]; trichostatin A [PMID 16740727, 16757381, 17986852, 18706393, 18801729, 21911040]; troglitazone [PMID 15908479, 17409431]; urethane [PMID 28818685]; valproic acid [PMID 21427059, 21507255, 23179753, 28001369]; venetoclax [PMID 35561756]; wortmannin [PMID 17441964]; zinc acetate [PMID 24132751]; zinc dichloride [PMID 9330853]; zinc sulfate [PMID 26241054]; zoledronic acid [PMID 20977926].
SP1 is in a complex with AR; BAG3; BAX; BIRC5; CAD; CDK6; CDKN1A; CHRNA7; CIDEA; CLDN3; COL1A1; CTH; CYP1A1; CYP1B1; CYTL1; DDIT3; DUT; E2F1; EP300; ESR1 [PMID 10681512]; ESRRA; FASLG; FOLR2; GATA4; GATA6.
SP1 is in a complex with GDF1; GSTM2; HAS2; HDAC1 [PMID 12670868]; HSD17B2; IGF1R; ITGAV; JUN; KIR2DL2; KIR2DL4; KMT2A; MAPK1; MAPK3; MYC; NOS3; OGG1; PDK4; PLAT; PLAU; RB1; SIRT1; SLC25A1; SLC31A1; SLC5A1; SOD2.
SP1 is in a complex with TERT; TGFB1; TINF2; TNFSF10; TOP2A; TP53 [PMID 15674334]; TUBA1B; VDR; XPC; ZBTB7A.